RHEA:79211: a ganglioside SM1b + 3'-phosphoadenylyl sulfate = a ganglioside SB1a + adenosine 3',5'-bisphosphate + H(+)

Left side:
- a ganglioside SM1b [SO3-3-β-D-galactosyl-(1→3)-N-acetyl-β-D-galactosaminyl-(1→4)-β-D-galactosyl-(1→4)-β-D-glucosyl-(1↔1')-ceramide(1−)]: CHEBI:142159; formula C30H49N2O26SR2, charge -1; SMILES [1*][C@@H](O)[C@H](CO[C@@H]1O[C@H](CO)[C@@H](O[C@@H]2O[C@H](CO)[C@H](O[C@@H]3O[C@H](CO)[C@H](O)[C@H](O[C@@H]4O[C@H](CO)[C@H](O)[C@H](OS(=O)(=O)[O-])[C@H]4O)[C@H]3NC(C)=O)[C@H](O)[C@H]2O)[C@H](O)[C@H]1O)NC([2*])=O
- 3'-phosphoadenylyl sulfate [3'-phosphonato-5'-adenylyl sulfate(4−)]: CHEBI:58339; formula C10H11N5O13P2S, charge -4; SMILES Nc1ncnc2c1ncn2[C@@H]1O[C@H](COP(=O)([O-])OS(=O)(=O)[O-])[C@@H](OP(=O)([O-])[O-])[C@H]1O
Right side:
- a ganglioside SB1a [3-O-sulfo-β-D-galactosyl-(1→3)-N-acetyl-β-D-galactosaminyl-(1→4)-(3-O-sulfo)-β-D-galactosyl-(1→4)-β-D-glucosyl-(1↔1')-ceramide(2−)]: CHEBI:142171; formula C30H48N2O29S2R2, charge -2; SMILES [1*][C@@H](O)[C@H](CO[C@@H]1O[C@H](CO)[C@@H](O[C@@H]2O[C@H](CO)[C@H](O[C@@H]3O[C@H](CO)[C@H](O)[C@H](O[C@@H]4O[C@H](CO)[C@H](O)[C@H](OS(=O)(=O)[O-])[C@H]4O)[C@H]3NC(C)=O)[C@H](OS(=O)(=O)[O-])[C@H]2O)[C@H](O)[C@H]1O)NC([2*])=O
- adenosine 3',5'-bisphosphate [adenosine 3',5'-bismonophosphate(4−)]: CHEBI:58343; formula C10H11N5O10P2, charge -4; SMILES Nc1ncnc2c1ncn2[C@@H]1O[C@H](COP(=O)([O-])[O-])[C@@H](OP(=O)([O-])[O-])[C@H]1O
- H(+) [hydron]: CHEBI:15378; formula H, charge 1; SMILES [H+]
Reaction SMILES (left to right): [1*][C@@H](O)[C@H](CO[C@@H]1O[C@H](CO)[C@@H](O[C@@H]2O[C@H](CO)[C@H](O[C@@H]3O[C@H](CO)[C@H](O)[C@H](O[C@@H]4O[C@H](CO)[C@H](O)[C@H](OS(=O)(=O)[O-])[C@H]4O)[C@H]3NC(C)=O)[C@H](O)[C@H]2O)[C@H](O)[C@H]1O)NC([2*])=O.NC1=NC=NC2=C1N=CN2[C@@H]1O[C@H](COP(=O)([O-])OS(=O)(=O)[O-])[C@@H](OP(=O)([O-])[O-])[C@H]1O>>[1*][C@@H](O)[C@H](CO[C@@H]1O[C@H](CO)[C@@H](O[C@@H]2O[C@H](CO)[C@H](O[C@@H]3O[C@H](CO)[C@H](O)[C@H](O[C@@H]4O[C@H](CO)[C@H](O)[C@H](OS(=O)(=O)[O-])[C@H]4O)[C@H]3NC(C)=O)[C@H](OS(=O)(=O)[O-])[C@H]2O)[C@H](O)[C@H]1O)NC([2*])=O.NC1=NC=NC2=C1N=CN2[C@@H]1O[C@H](COP(=O)([O-])[O-])[C@@H](OP(=O)([O-])[O-])[C@H]1O.[H+]
Status: preliminary, chemically balanced.
Comment: Both compounds have been experimentally shown but not their conversion. Based on the galactosyl-sulfotransferase catalytic activity of enzymes such as GAL3ST1 (Q99999) we infer this reaction takes place.
General form of 1 reaction(s):
- a ganglioside SM1b (d18:1(4E)) + 3'-phosphoadenylyl sulfate = a ganglioside SB1a (d18:1(4E)) + adenosine 3',5'-bisphosphate + H(+) (RHEA:86899)
